A drug

Properties
- Formula: C28H40N2O2. 2HCl
- Exact mass: 508.2623
- Mol weight: 509.55

Efficacy
- Amebicide

Name of this drug: Bialamicol hydrochloride (USAN)
KEGG drug D03108
Also called: Camoform hydrochloride (TN)

Cross-references
- CAS: 3624-96-2
- PubChem: 17397263
- LigandBox: D03108
